Caption: Metabolic pathway of imidacloprid in microorganisms
Paper: Oligotrophic bacterium Hymenobacter latericoloratus CGMCC 16346 degrades the neonicotinoid imidacloprid in surface water. Leilei Guo, et al. AMB Express. 2020;10:7. PMC6960279, F1
Pathway figure: Metabolic pathway of imidacloprid in microorganisms
